Enzyme: quinate/shikimate dehydrogenase (NAD+)
EC 1.1.1.24
Class: Oxidoreductases > Acting on the CH-OH group of donors > With NAD+ or NADP+ as acceptor
Systematic name: L-quinate:NAD+ 3-oxidoreductase
Also called: quinate dehydrogenase (ambiguous); quinic dehydrogenase (ambiguous); quinate:NAD oxidoreductase; quinate 5-dehydrogenase (ambiguous); quinate:NAD+ 5-oxidoreductase

[Reaction]
  L-quinate + NAD+ = 3-dehydroquinate + NADH + H+

[Reactions in KEGG]
  Shikimate + NAD+ <=> 3-Dehydroshikimate + NADH + H+ (R06847)
  Quinate + NAD+ <=> 3-Dehydroquinate + NADH + H+ (R01872)

[Substrates]
  L-quinate; NAD+

[Products]
  3-dehydroquinate; NADH; H+

[Pathways]
  Phenylalanine, tyrosine and tryptophan biosynthesis (map00400)
  Metabolic pathways (map01100)

[Comment]
  The enzyme, found mostly in bacteria (mostly, but not exclusively in Gram-positive bacteria), fungi, and plants, participates in the degradation of quinate and shikimate with a strong preference for NAD+ as a cofactor. While the enzyme can act on both quinate and shikimate, activity is higher with the former. cf. EC 1.1.5.8, quinate/shikimate dehydrogenase (quinone), EC 1.1.1.282, quinate/shikimate dehydrogenase [NAD(P)+], and EC 1.1.1.25, shikimate dehydrogenase (NADP+).

[Orthologs]
  quinate/shikimate dehydrogenase (NAD+) (qsuD, K25901)
  quinate dehydrogenase (QUTB, QA-3, K09484)

[History]
  EC 1.1.1.24 created 1961, modified 1976, modified 2004, modified 2021

[References]
  MITSUHASHI S and DAVIS BD. Aromatic biosynthesis. XIII. Conversion of quinic acid to 5-dehydroquinic acid by quinic dehydrogenase. Biochim Biophys Acta 15:268-80 (1954) PMID:13208693
  Gamborg OL. Aromatic metabolism in plants. III. Quinate dehydrogenase from mung bean cell suspension cultures. Biochim Biophys Acta 128:483-491 (1966)
  Hawkins AR et al. Genetical and biochemical aspects of quinate breakdown in the filamentous fungus Aspergillus nidulans. Biochem Genet 20:271-86 (1982) PMID:7049157
  Singh S et al. A phylogenomic analysis of the shikimate dehydrogenases reveals broadscale functional diversification and identifies one functionally distinct subclass. Mol Biol Evol 25:2221-32 (2008) PMID:18669580
  Teramoto H et al. Regulation of expression of genes involved in quinate and shikimate utilization in Corynebacterium glutamicum. Appl Environ Microbiol 75:3461-8 (2009) PMID:19376919
  Kubota T et al. Characterization of shikimate dehydrogenase homologues of Corynebacterium glutamicum. Appl Microbiol Biotechnol 97:8139-49 (2013) PMID:23306642
  Peek J and Christendat D. The shikimate dehydrogenase family: functional diversity within a conserved structural and mechanistic framework. Arch Biochem Biophys 566:85-99 (2015) PMID:25524738
